Pathway figure: KOR Control over Addiction Processing: An Exploration of the Mesolimbic Dopamine Pathway
Paper: KOR Control over Addiction Processing: An Exploration of the Mesolimbic Dopamine Pathway. Paige M. Estave, et al. Handb Exp Pharmacol. ;271:351-377. PMC8192597, F3

Caption: Impact of acute and chronic stress exposure on dopamine and dynorphin/KOR systems. In naïve animals, acute stress results in elevations in extracellular levels of dopamine (red arrow) and dynorphins (brown arrow). Acute systemic ethanol administration at moderate (1 g/kg; light blue arrow) and high doses (2 g/kg; dark blue arrow) result in comparable elevations in extracellular levels of dopamine. Repeated cycles of stress exposure or prolonged stress exposure attenuates baseline dopamine levels (aqua arrow); however, reports on levels of dynorphins (orange arrow) are mixed with some studies showing an elevation and others showing a reduction. Interestingly, all studies report an elevation in KOR function (yellow arrow). Dopamine response to subsequent stress (red arrow) and high dose of ethanol (2 g/kg; dark blue arrow) exposure is exacerbated in chronic stress-exposed animals. A subsequent moderate ethanol dose (1 g/kg; light blue) elicits a dopamine response comparable to stress naïve animals, but this response is augmented with KOR blockade (see text). Because stress affects both the dopamine and dynorphin/KOR systems, the resulting interactions are complex. Ultimately, however, these neuroadaptations promote pro-addictive behaviors
